Protein lipoylation via endogenous pathway in Burkholderia mallei (strain SAVP1)

Class: Protein modification

Sub-pathway: protein N(6)-(lipoyl)lysine from octanoyl-[acyl-carrier-protein]
Step 1 of 2: Octanoyltransferase, gene lipB (BMASAVP1_A0219), UniProt A1V017, EC 2.3.1.181
  octanoyl-[ACP] + L-lysyl-[protein] = N(6)-octanoyl-L-lysyl-[protein] + holo-[ACP] + H(+) [RHEA:17665]
  Location: Cytoplasm
  Function: Catalyzes the transfer of endogenously produced octanoic acid from octanoyl-acyl-carrier-protein onto the lipoyl domains of lipoate-dependent enzymes. Lipoyl-ACP can also act as a substrate although octanoyl-ACP is likely to be the physiological substrate.
  Evidence for the pathway: by sequence model
Step 2 of 2: Lipoyl synthase, gene lipA (BMASAVP1_A0218), UniProt A1V016, EC 2.8.1.8
  [[Fe-S] cluster scaffold protein carrying a second [4Fe-4S](2+) cluster] + N(6)-octanoyl-L-lysyl-[protein] + 2 oxidized [2Fe-2S]-[ferredoxin] + 2 S-adenosyl-L-methionine + 4 H(+) = [[Fe-S] cluster scaffold protein] + N(6)-[(R)-dihydrolipoyl]-L-lysyl-[protein] + 4 Fe(3+) + 2 hydrogen sulfide + 2 5'-deoxyadenosine + 2 L-methionine + 2 reduced [2Fe-2S]-[ferredoxin] [RHEA:16585]
  Cofactors: [4Fe-4S] cluster
  Location: Cytoplasm
  Evidence for the pathway: by sequence model
